Curated chemical-gene interactions, Comparative Toxicogenomics Database
Organism: Mus musculus

The compound results in decreased phosphorylation of protein:
- Akt1, Oxsr1, Slc12a3, Stk39 (PMID 22949526)

Interactions in context:
- the compound inhibits the reaction [INS1 protein results in increased phosphorylation of AKT1 protein] (PMID 22949526)
- LEPR affects the reaction [the compound results in decreased phosphorylation of AKT1 protein] (PMID 22949526)
- the compound inhibits the reaction [INS1 protein results in increased phosphorylation of OXSR1 protein] (PMID 22949526)
- the compound inhibits the reaction [INS1 protein results in increased phosphorylation of SLC12A3 protein] (PMID 22949526)
- the compound inhibits the reaction [INS1 protein results in increased phosphorylation of STK39 protein] (PMID 22949526)

Effects on cell and tissue processes:
- the compound promotes the reaction [Doxorubicin results in increased positive regulation of cell death], in Mammary Glands, Animal, Cells, Cultured (PMID 25330770)
- the compound results in increased positive regulation of cell death, in Mammary Glands, Animal, Cells, Cultured (PMID 25330770)

Compound: dactolisib (MeSH C531198)
